WWC2-AS2 (Homo sapiens): relations recorded in Comparative Toxicogenomics Database

WWC2-AS2 is affected by aflatoxin B1 [PMID 27153756]; diazinon [PMID 22964155]; disodium selenite [PMID 18175754]; propofol [PMID 35238236]; valproic acid [PMID 29154799].